MNXR174643: Mg2+-ATPase

Reaction: H(+) [side 1] + PE(20:2(11Z,14Z)/18:3(9Z,12Z,15Z)) [side 2] + ADP [side 1] + phosphate [side 1] = PE(20:2(11Z,14Z)/18:3(9Z,12Z,15Z)) [side 1] + ATP [side 1] + H2O [side 1]
Mass and charge balanced. Transport between compartments.
Compounds:
- H(+) (MNXM1; mnx:PROTON), H, charge 1, SMILES [H+]
- PE(20:2(11Z,14Z)/18:3(9Z,12Z,15Z)) (MNXM32616; chebi:170565), C43H76NO8P, charge 0, SMILES CC/C=C\C/C=C\C/C=C\CCCCCCCC(=O)O[C@H](COC(=O)CCCCCCCCC/C=C\C/C=C\CCCCC)COP(=O)(O)OCCN
- ADP (MNXM40333; chebi:456216), C10H12N5O10P2, charge -3, SMILES NC1=NC=NC2=C1N=CN2[C@@H]1O[C@H](COP(=O)([O-])OP(=O)([O-])[O-])[C@@H](O)[C@H]1O
- phosphate (MNXM9; chebi:43474), HO4P, charge -2, SMILES [H]OP(=O)([O-])[O-]
- ATP (MNXM3; chebi:30616), C10H12N5O13P3, charge -4, SMILES NC1=NC=NC2=C1N=CN2[C@@H]1O[C@H](COP(=O)([O-])OP(=O)([O-])OP(=O)([O-])[O-])[C@@H](O)[C@H]1O
- H2O (WATER; mnx:WATER), H2O, charge 0, SMILES [H]O[H]
EC numbers: 3.6.3.1 (Transferred entry: 7.6.2.1)

The same reaction in each source database:
- ModelSEED rxn18316 (Mg2+-ATPase; 3.6.3.1-RXN.ce.metaexp.CPD-8388_CPD-8388; ATP phosphohydrolase (phospholipid-flipping); aminophospholipid-transporting ATPase; flippase; phospholipid-translocating ATPase): H2O [inside] + ATP [inside] + 1-(11Z,14Z-eicosadienoyl)-2-(9Z,12Z,15Z-octadecatrienoyl)-sn-glycero-3-phosphoethanolamine [inside] = ADP [inside] + Phosphate [inside] + H+ [inside] + 1-(11Z,14Z-eicosadienoyl)-2-(9Z,12Z,15Z-octadecatrienoyl)-sn-glycero-3-phosphoethanolamine [outside]
